# Transferred to 1.12.5.1
EC 1.12.99.3
Class: Oxidoreductases > Acting on hydrogen as donor > With unknown physiological acceptors

## Comment
  Transferred entry: hydrogen:quinone oxidoreductase. Now EC 1.12.5.1, hydrogen:quinone oxidoreductase

## History
  EC 1.12.99.3 created 1999, deleted 2002
